# BirA regulon

Organism: Geobacter lovleyi SZ
Source: RegPrecise 3
Regulator type: Transcription factor
Regulation mode: repressor
Size: 5 genes in 2 operons
Method: comparative genomics reconstruction; positions are relative to the first gene's start codon

Regulated operons:
Operon bioB-bioD
  Site: TTGTCAACC-(15)-GGTTGACAA at -63 (score 9)
  bioB (Glov_2370): Biotin synthase (EC 2.8.1.6)
  bioD (Glov_2369): Dethiobiotin synthetase (EC 6.3.3.3)
Operon bioF-bioH-bioC
  Site: TTGTCAACT-(15)-GGTTAACAA at -32 (score 7.9)
  bioF (Glov_1662): 8-amino-7-oxononanoate synthase (EC 2.3.1.47)
  bioH (Glov_1663): Biotin synthesis protein bioH
  bioC (Glov_1664): Biotin synthesis protein bioC

Biological process: Biotin biosynthesis
Effector: Biotin
Regulator family: BirA
Regulator locus tag: Glov_1317
Regulog: BirA - Desulfuromonadales
